RUVBL1: innate immunity interactions
Curated in InnateDB. Organism: Homo sapiens.

- RNF2 (RING1B) physically associates with RUVBL1 (physical association). anti bait coimmunoprecipitation, epithelial cell, prostate gland, PMID 24457600